MNXR176142: n-alkanal:NAD(P)+ 2-oxidoreductase

Reaction: NAD(P) (MNXM137) + n-Alkanals (MNXM587475) = NAD(P)H (MNXM162231) + (2E)-fatty aldehyde (MNXM729144)
Not balanced or not checked.
Compounds:
- NAD(P) (MNXM137; metacycM:NAD-P-OR-NOP), C21H25N7O14P2*, charge -1, SMILES [*]O[C@@H]1[C@H](O)[C@@H](COP(=O)([O-])OP(=O)([O-])OC[C@H]2O[C@@H]([N+]3=CC=CC(C(N)=O)=C3)[C@H](O)[C@@H]2O)O[C@H]1N1C=NC2=C(N)N=CN=C21
- n-Alkanals (MNXM587475; seedM:cpd28524), C3H5O*, charge 0, SMILES [*]CCC=O
- NAD(P)H (MNXM162231; metacycM:NADH-P-OR-NOP), C21H26N7O14P2*, charge -2, SMILES [*]O[C@@H]1[C@H](O)[C@@H](COP(=O)([O-])OP(=O)([O-])OC[C@H]2O[C@@H](N3C=CCC(C(N)=O)=C3)[C@H](O)[C@@H]2O)O[C@H]1N1C=NC2=C1N=CN=C2N
- (2E)-fatty aldehyde (MNXM729144; chebi:84588), C3H3O*, charge 0, SMILES [*]/C=C/C=O
EC numbers: 1.3.1.74 (2-alkenal reductase [NAD(P)(+)])

The same reaction in each source database:
- ModelSEED rxn22056 (n-alkanal:NAD(P)+ 2-oxidoreductase; 2-alkenal reductase; NAD(P)H-dependent alkenal/one oxidoreductase; NADPH:2-alkenal alpha,beta-hydrogenase; RXN-11696.c): NAD-P-OR-NOP + n-Alkanals = H+ + Alk-2-enals + NADH-P-OR-NOP
